Organism: Methanocaldococcus jannaschii (strain ATCC 43067 / DSM 2661 / JAL-1 / JCM 10045 / NBRC 100440) (Methanococcus jannaschii)

Sub-pathway: D-glycero-alpha-D-manno-heptose 7-phosphate and D-glycero-beta-D-manno-heptose 7-phosphate from sedoheptulose 7-phosphate
Step 1 of 1: Probable phosphoheptose isomerase, gene gmhA (MJ1335), UniProt Q58731, EC 5.3.1.28
  2 D-sedoheptulose 7-phosphate = D-glycero-alpha-D-manno-heptose 7-phosphate + D-glycero-beta-D-manno-heptose 7-phosphate [RHEA:27489]
  Cofactors: Zn(2+)
  Location: Cytoplasm
  Function: Catalyzes the isomerization of sedoheptulose 7-phosphate in D-glycero-D-manno-heptose 7-phosphate.
  Evidence for the pathway: by sequence model

Pathway: D-glycero-D-manno-heptose 7-phosphate biosynthesis (carbohydrate biosynthesis) in Methanocaldococcus jannaschii (strain ATCC 43067 / DSM 2661 / JAL-1 / JCM 10045 / NBRC 100440) (Methanococcus jannaschii).
